SOS1: innate immunity interactions
Curated in InnateDB. Organism: Homo sapiens.

GRAP interacts with SOS1 (physical association). pull down, erythroblast, erythroleukemia cell line, PMID 8647802
GRB2 interacts with SOS1 (physical association). two hybrid, PMID 7629138; anti tag coimmunoprecipitation, PMID 7629138; two hybrid, PMID 9447984; affinity chromatography technology, PMID 9344843; affinity chromatography technology, PMID 10319320; affinity chromatography technology, PMID 8810325; affinity chromatography technology, PMID 11964172; affinity chromatography technology, PMID 10716926; affinity chromatography technology, PMID 10477741; affinity chromatography technology, PMID 7629168; affinity chromatography technology, PMID 10570290; affinity chromatography technology, PMID 7514169; affinity chromatography technology, PMID 11960376; affinity chromatography technology, PMID 8112292; affinity chromatography technology, PMID 12577067; affinity chromatography technology, PMID 11997436; affinity chromatography technology, PMID 8479541; affinity chromatography technology, PMID 8695800; anti bait coimmunoprecipitation, PMID 7642581; anti bait coimmunoprecipitation, erythroblast, erythroleukemia cell line, PMID 8647802; affinity chromatography technology, PMID 19380743; affinity chromatography technology, PMID 8943292; affinity chromatography technology, PMID 9716598; affinity chromatography technology, PMID 10025673; affinity chromatography technology, PMID 21706016; affinity chromatography technology, PMID 16893902; anti bait coimmunoprecipitation, PMID 16520382
ITSN1 physically interacts with SOS1 (physical interaction). gst pull down, PMID 12970366; two hybrid, PMID 20936779; pull down, PMID 10716926
Phosphorylation of SOS1 by Mapk3 (phosphorylation; Mapk3 as enzyme, SOS1 as enzyme target). protein kinase assay, kidney, PMID 8621459
SOS1 interacts with PLCG1 (physical association). affinity chromatography technology, PMID 10913276; affinity chromatography technology, PMID 10940929; peptide array, PMID 17474147; pull down, PMID 9020117
SOS1 interacts with SPRY3 (physical association). anti bait coimmunoprecipitation, epithelial cell, embryonic kidney cell line, PMID 16339969
SOS1 interacts with Spry1 (physical association). anti bait coimmunoprecipitation, epithelial cell, embryonic kidney cell line, PMID 16339969
SOS1 interacts with Spry4 (physical association). anti bait coimmunoprecipitation, epithelial cell, embryonic kidney cell line, PMID 16339969
SOS1 physically interacts with GRB2 (physical interaction). coimmunoprecipitation, B cell, Burkitt lymphoma cell line, PMID 9199344; nuclear magnetic resonance, PMID 7773779; isothermal titration calorimetry, PMID 7527391; surface plasmon resonance, PMID 7527391; isothermal titration calorimetry, PMID 19323566; isothermal titration calorimetry, PMID 20005866; isothermal titration calorimetry, PMID 18778683; pull down, PMID 7510700; far western blotting, PMID 9009162; two hybrid, PMID 10207103; pull down, PMID 8810325; pull down, PMID 7664271; pull down, PMID 9872323; pull down, PMID 8188688; pull down, PMID 11997436; coimmunoprecipitation, PMID 8112292; pull down, PMID 16906159; two hybrid, PMID 21988832; two hybrid, PMID 7862111; coimmunoprecipitation, PMID 9374537
SOS1 physically interacts with Shc1 (physical interaction). gst pull down, B cell, Burkitt lymphoma cell line, PMID 9199344
SPRY2 interacts with SOS1 (physical association). anti bait coimmunoprecipitation, epithelial cell, embryonic kidney cell line, PMID 16339969